# ybhL regulon

Organism: Agrobacterium tumefaciens str. C58 (Cereon)
Source: RegPrecise 3
Regulator type: RNA regulatory element
Size: 1 genes in 1 operons
Method: comparative genomics reconstruction; positions are relative to the first gene's start codon

Regulated operons:
Operon ybhL
  Element: AGGCTTGCTGAAGCT... at -78 (score 69.2)
  ybhL (Atu2682): Integral membrane protein

Regulator family: RF00520
Regulog: ybhL - Rhizobiales
